Pathway figure: Putative role of miR-146a in CVB infection
Paper: MiR-146a down-regulates inflammatory response by targeting TLR3 and TRAF6 in Coxsackievirus B infection. Yanru Fei, et al. RNA. 2020 Jan;26(1):91-100. PMC6913124, FIGURE 7
Possible Homo sapiens genes, matched automatically to the figure's text: TLR3, IRAK1, TRAF6

Caption: The putative role of miR-146a in CVB infection. CVB3 triggers an inflammatory response by activating NF-κB through multiple inductions (dashed lines). The activated NF-κB translocates to the nucleus and binds to the genomic locus of miR-146a in chromosome 5 to initiate the transcription of the downstream RNA including primary miR-146a. After a mature process, miR-146a conversely suppresses the NF-κB pathway by doubly blocking TLR3 and TRAF6. Through the negative feedback by miR-146a, the inflammation caused by CVB can be precisely controlled to an adequate level so that the viruses can be eliminated but the tissue is not overinjured.
